Type: protein
Organism: Homo sapiens

Targets:
- [this protein] up-regulates Apoptosis (phenotype) (indirect). PMID 23567751
- [this protein] up-regulates CYCS (indirect). PMID 18097445
- [this protein] up-regulates DIABLO (indirect). PMID 21210296
- [this protein] up-regulates ENDOG (indirect). PMID 12941691
- [this protein] up-regulates HTRA2 (indirect). PMID 21210296
- [this protein] up-regulates [this protein] by binding. PMID 11175253
- [this protein] up-regulates AIFM1 by relocalization. PMID 23003569
- [this protein] up-regulates CYCS by relocalization. PMID 11175253
- [this protein] up-regulates DIABLO by relocalization. PMID 14585074
- [this protein] up-regulates HTRA2 by relocalization. PMID 14585074

Regulator: BAK1
Identifier: Q16611
Protein name: Bcl-2 homologous antagonist/killer